Tylosin biosynthesis: steps and enzymes across species

Class: Antibiotic biosynthesis. Curated in 1 organisms.

Members:
- Demethylmacrocin O-methyltransferase (EC 2.1.1.102), 1 protein: demethylmacrocin + S-adenosyl-L-methionine = macrocin + S-adenosyl-L-homocysteine + H(+)
- Macrocin O-methyltransferase (EC 2.1.1.101), 1 protein: macrocin + S-adenosyl-L-methionine = tylosin + S-adenosyl-L-homocysteine + H(+)
- 20-oxo-5-O-mycaminosyltylactone 23-monooxygenase (EC 1.14.15.34), 1 protein: 20-oxo-5-O-beta-D-mycaminosyltylonolide + 2 reduced [2Fe-2S]-[ferredoxin] + O2 + 2 H(+) = 5-O-beta-D-mycaminosyltylonolide + 2 oxidized [2Fe-2S]-[ferredoxin] + H2O
- dTDP-3-amino-3,6-dideoxy-alpha-D-glucopyranose N,N-dimethyltransferase (EC 2.1.1.235), 1 protein: dTDP-3-amino-3,6-dideoxy-alpha-D-glucose + 2 S-adenosyl-L-methionine = dTDP-alpha-D-mycaminose + 2 S-adenosyl-L-homocysteine + 2 H(+)
- Tylactone mycaminosyltransferase (EC 2.4.1.316), 1 protein: tylactone + dTDP-alpha-D-mycaminose = 5-O-beta-D-mycaminosyltylactone + dTDP + H(+)
- Protein TylM3, 1 protein
